7-nitrobenzanthracene
Danio rerio, Comparative Toxicogenomics Database, MeSH C038954

7-nitrobenzanthracene results in increased expression of mRNA:
- cyp1a (PMID 28186253)

7-nitrobenzanthracene results in increased expression of protein:
- cyp1a (PMID 29094189)

Interactions in context:
- 7-nitrobenzanthracene binds to and results in increased activity of AHR1A protein (PMID 28186253)
- 7-nitrobenzanthracene binds to and results in increased activity of AHR1B protein (PMID 28186253)
- 7-nitrobenzanthracene binds to and results in increased activity of AHR2 protein (PMID 28186253)

Effects on cell and tissue processes:
- [7-nitrobenzanthracene affects larval behavior] which affects chemosensory behavior (PMID 29094189)
- 7-nitrobenzanthracene affects embryo development, in Embryo, Nonmammalian (PMID 29094189)
- 7-nitrobenzanthracene affects larval behavior (PMID 29094189)
- [7-nitrobenzanthracene affects larval behavior] which affects optomotor response (PMID 29094189)
- 7-nitrobenzanthracene affects regulation of embryonic development, in Embryo, Nonmammalian (PMID 28186253)
